Reaction: H2O + 2'-Deoxycytidine <-> NH3 + 2'-Deoxyuridine (SABIO-RK)

Homo sapiens: cytidine deaminase (EC 3.5.4.5), CDA (P32320). Source: Modulation of human cytidine deaminase by specific aminoacids involved in the intersubunit interactions (PMID 17640070).
  2'-Deoxycytidine + H2O => 2'-Deoxyuridine + NH3; rate law Michaelis-Menten; recombinant; pH 7.5, 37 °C; concentration(2'-Deoxycytidine) 1.8e-05 to 8.5e-05 M, Vmax/Km(2'-Deoxycytidine) 20 katal M^-1 g^-1, Km(2'-Deoxycytidine) 3.9e-05 M, Vmax 0.00075 katal g^-1
  H2O + 2'-Deoxycytidine => 2'-Deoxyuridine + NH3; Km(2'-Deoxycytidine) 0.0004 M, concentration(2'-Deoxycytidine) 1.8e-05 to 8.5e-05 M, Vmax 0.001733 katal g^-1, Vmax/Km(2'-Deoxycytidine) 5 katal M^-1 g^-1
  H2O + 2'-Deoxycytidine => NH3 + 2'-Deoxyuridine; concentration(2'-Deoxycytidine) 1.8e-05 to 8.5e-05 M, Vmax 0.00035 katal g^-1, Vmax/Km(2'-Deoxycytidine) 6.667 katal M^-1 g^-1, Km(2'-Deoxycytidine) 5.1e-05 M
  H2O + 2'-Deoxycytidine => NH3 + 2'-Deoxyuridine; concentration(2'-Deoxycytidine) 1.8e-05 to 8.5e-05 M, Km(2'-Deoxycytidine) 2.3e-05 M, Vmax 6.667e-05 katal g^-1, Vmax/Km(2'-Deoxycytidine) 2.833 katal M^-1 g^-1
  2'-Deoxycytidine + H2O => 2'-Deoxyuridine + NH3; inhibited by Uridine; rate law Competitive inhibition; recombinant; pH 7.5, 37 °C; Km(2'-Deoxycytidine) 3.9e-05 M, Vmax 0.00075 katal g^-1, Ki(Uridine) 4e-06 M, concentration(2'-Deoxycytidine) 1.8e-05 to 8.5e-05 M
  H2O + 2'-Deoxycytidine => 2'-Deoxyuridine + NH3; inhibited by Uridine; concentration(2'-Deoxycytidine) 1.8e-05 to 8.5e-05 M, Vmax 0.001733 katal g^-1, Ki(Uridine) 1e-06 M, Km(2'-Deoxycytidine) 0.0004 M
  H2O + 2'-Deoxycytidine => 2'-Deoxyuridine + NH3; inhibited by Uridine; Km(2'-Deoxycytidine) 5.1e-05 M, concentration(2'-Deoxycytidine) 1.8e-05 to 8.5e-05 M, Vmax 0.00035 katal g^-1, Ki(Uridine) 1.2e-06 M
  H2O + 2'-Deoxycytidine => NH3 + 2'-Deoxyuridine; inhibited by 6-[3,5(Cytidyl)acryloylamino] hexanoic acid; rate law Competitive inhibition; recombinant; pH 7.5, 37 °C; concentration(2'-Deoxycytidine) 1.8e-05 to 8.5e-05 M, Km(2'-Deoxycytidine) 3.9e-05 M, Ki(6-[3,5(Cytidyl)acryloylamino] hexanoic acid) 4.5e-07 M, Vmax 0.00075 katal g^-1
  H2O + 2'-Deoxycytidine => NH3 + 2'-Deoxyuridine; inhibited by 6-[3,5(Cytidyl)acryloylamino] hexanoic acid; Km(2'-Deoxycytidine) 0.0004 M, concentration(2'-Deoxycytidine) 1.8e-05 to 8.5e-05 M, Ki(6-[3,5(Cytidyl)acryloylamino] hexanoic acid) 1.5e-07 M, Vmax 0.001733 katal g^-1
  2'-Deoxycytidine + H2O => 2'-Deoxyuridine + NH3; inhibited by 1-[3,4-dihydroxy-5-(hydroxymethyl)oxolan-2-yl]-4-hydroxy-1,3-diazinan-2-one; rate law Competitive inhibition; recombinant; pH 7.5, 37 °C; concentration(2'-Deoxycytidine) 1.8e-05 to 8.5e-05 M, Vmax 0.00075 katal g^-1, Km(2'-Deoxycytidine) 3.9e-05 M, Ki(1-[3,4-dihydroxy-5-(hydroxymethyl)oxolan-2-yl]-4-hydroxy-1,3-diazinan-2-one) 6.7e-08 M
  H2O + 2'-Deoxycytidine => NH3 + 2'-Deoxyuridine; inhibited by 1-[3,4-dihydroxy-5-(hydroxymethyl)oxolan-2-yl]-4-hydroxy-1,3-diazinan-2-one; Ki(1-[3,4-dihydroxy-5-(hydroxymethyl)oxolan-2-yl]-4-hydroxy-1,3-diazinan-2-one) 8e-08 M, Vmax 0.001733 katal g^-1, concentration(2'-Deoxycytidine) 1.8e-05 to 8.5e-05 M, Km(2'-Deoxycytidine) 0.0004 M
  H2O + 2'-Deoxycytidine => NH3 + 2'-Deoxyuridine; inhibited by 1-[3,4-dihydroxy-5-(hydroxymethyl)oxolan-2-yl]-4-hydroxy-1,3-diazinan-2-one; Km(2'-Deoxycytidine) 5.1e-05 M, concentration(2'-Deoxycytidine) 1.8e-05 to 8.5e-05 M, Vmax 0.00035 katal g^-1, Ki(1-[3,4-dihydroxy-5-(hydroxymethyl)oxolan-2-yl]-4-hydroxy-1,3-diazinan-2-one) 4.2e-09 M
  2'-Deoxycytidine + H2O => NH3 + 2'-Deoxyuridine; inhibited by 5-Fluorozebularine; rate law Competitive inhibition; recombinant; pH 7.5, 37 °C; Ki(5-Fluorozebularine) 3e-09 M, Km(2'-Deoxycytidine) 3.9e-05 M, concentration(2'-Deoxycytidine) 1.8e-05 to 8.5e-05 M, Vmax 0.00075 katal g^-1
  H2O + 2'-Deoxycytidine => 2'-Deoxyuridine + NH3; inhibited by 5-Fluorozebularine; concentration(2'-Deoxycytidine) 1.8e-05 to 8.5e-05 M, Vmax 0.001733 katal g^-1, Km(2'-Deoxycytidine) 0.0004 M, Ki(5-Fluorozebularine) 1.7e-08 M
  2'-Deoxycytidine + H2O => NH3 + 2'-Deoxyuridine; inhibited by 5-Fluorozebularine; Km(2'-Deoxycytidine) 5.1e-05 M, concentration(2'-Deoxycytidine) 1.8e-05 to 8.5e-05 M, Vmax 0.00035 katal g^-1, Ki(5-Fluorozebularine) 6e-09 M